# Mental Retardation, X-Linked 1
Organism: Homo sapiens
Source: DisGeNet, disease

Members (35):
- ACSL4, AFF2, AGTR2, ALG13, AP1S2, ARHGEF6, ARX, CLCN4, CNKSR2, DLG3, DMD, FRMPD4, FTSJ1, GDI1, GRIA3, HCFC1, HUWE1, IL1RAPL1, IQSEC2, MECP2, MED12, MID2, PAK3, PTCHD1, RAB39B, RLIM, RPS6KA3, SYP, TSPAN7, UPF3B, USP27X, USP9X, ZNF41, ZNF711, ZNF81